# CYP2C9, cytochrome P450, family 2, subfamily C, polypeptide 43 (Macaca mulatta)

Lipid-related gene in the LIPID MAPS Proteome Database (LMP013980). Gene ID 678695. UniProt Q53TY7.

Synonyms: CYP2C43;
Alternate names: cytochrome P450, family 2, subfamily C, polypeptide 43; cytochrome P450 2C43;
Map Location: chromosome:9
GO function: heme binding (IEA); iron ion binding (IEA); oxidoreductase activity, acting on paired donors, with incorporation or reduction of molecular oxygen, reduced flavin or flavoprotein as one donor, and incorporation of one atom of oxygen (IEA)
Domains: Cytochrome P450; Cytochrome P450, E-class, group I; Cytochrome P450, E-class, group I, CYP2D-like; Cytochrome P450, conserved site